Organism: Pseudomonas aeruginosa PAO1
Location: Cytoplasmic Membrane

Gene Ontology
Component: integral component of membrane

Protein: conserved hypothetical protein (PA0563)